A drug group

Class
Metabolizing enzyme substrate
DG01633  CYP3A/CYP3A4 substrate
DG02913  CYP3A4 substrate
Transporter substrate
DG01665  ABCB1 substrate

Name of this drug group: Quinine
KEGG drug group DG01019

Members
D08460  Quinine (BAN)
D01663  Quinine ethylcarbonate (JP19)
D02261  Quinine hydrochloride hydrate (JP19)
D02262  Quinine sulfate (USP); Quinine sulfate hydrate (JP19)  <US>
D05681  Quinine ascorbate (USAN)
D08461  Quinine dihydrochloride

Comment
ATC code: P01BC01
